N-Nitrosoproline
KEGG compound C19485
Also called: 1-Nitroso-L-proline

Properties:
Formula: C5H8N2O3
Exact mass: 144.0535
Mol weight: 144.13

Cross-references:
CAS: 7519-36-0
PubChem: 124490157
